# HEPACAM
Organism: Homo sapiens
Identifier: Q14CZ8
Protein name: Hepatic and glial cell adhesion molecule

Regulation collected from pathway and interaction resources:
1. AR (Androgen receptor) regulates transcription of HEPACAM [HTRIdb; PMID 20610535]
2. E2F4 (Transcription factor E2F4) regulates transcription of HEPACAM [HTRIdb; PMID 17531812]
3. FOXP3 (Forkhead box protein P3) regulates transcription of HEPACAM [HTRIdb; PMID 20554955]

Intercellular roles and location: adhesion, cell adhesion, cell surface, extracellular, intracellular, plasma membrane, plasma membrane transmembrane, transmembrane, transmembrane predicted